UDP-sugars interconversion

Organisms with evidence: Arabidopsis thaliana col, Glycine max, Nicotiana tabacum, Petroselinum crispum, Triticum aestivum, Vicia faba
Source: MetaCyc
The source copy stores no step order; order and directions below are inferred from shared metabolites.

Identifier: PWY-5114
Pathway class: Metabolite Interconversion; UDP-sugar Biosynthesis
Sub-pathways: UDP-D-apiose biosynthesis (from UDP-D-glucuronate); UDP-alpha-D-galacturonate biosynthesis I (from UDP-D-glucuronate); UDP-alpha-D-xylose biosynthesis; UDP-beta-L-arabinose biosynthesis I (from UDP-alpha-D-xylose); UDP-beta-L-rhamnose biosynthesis
Linked pathways: UDP-α-D-galacturonate -> UDP-alpha-D-galacturonate biosynthesis II (from D-galacturonate); UDP-β-L-arabinopyranose -> UDP-beta-L-arabinose biosynthesis II (from beta-L-arabinose)
Expected taxonomic range: Embryophyta
Key reactions: UDP-glucuronate decarboxylase
References: PMID 3277958, 7929009, 16644739, 13864832, 4333589, 1939145, 195221, 11380265, 15821883, 779771, 12566589, 10517829, 8241177, 192218, 192219, 16766693

Summary:
This super-pathway shows the interconnectivity of UDP-sugars in plants. For additional details on the various sugars, see the individual subpathways.

Reactions in order:
1. UDP-α-D-galactose <=> UDP-α-D-glucose (EC 5.1.3.2; UDPGLUCEPIM-RXN)
   enzyme: UDP-glucose-4-epimerase [Streptococcus thermophilus], encoded by galE (P21977)
   enzyme: UDP-galactose 4-epimerase [Homo sapiens], encoded by GALE (Q14376); cofactors: NAD+
   enzyme: UDP-glucose 4-epimerase [Escherichia coli], encoded by galE (b0759); cofactors: NAD+; inhibited by UMP (competitive), UDP-α-D-fucopyranose (competitive), 8-anilinonaphthalenesulfonate (competitive), p-(bromoacetamido)phenyl uridyl pyrophosphate (irreversible), P1-uridyl-P2-phenyl diphosphate (competitive), uridine-5'-diphosphate chloroacetol, uridine-5'-diphosphate bromoacetol, P1-uridyl-P2-methyl diphosphate; located in cytosol
   enzyme: UDP-glucose 4-epimerase [Aspergillus fumigatus], encoded by uge5 (Q4WV46)
   enzyme: UDP-galactose 4-epimerase [Mycobacterium tuberculosis], encoded by galE1 (Rv3634c); cofactors: NAD+; located in cytosol, inner membrane (sensu Actinobacteria)
   enzyme: UDP-galactose 4-epimerase [Bacillus subtilis], encoded by galE (BSU38860)
   enzyme: UDP-D-glucose/UDP-D-galactose 4-epimerase [Arabidopsis thaliana], encoded by UGE1 (At1g12780); cofactors: NAD+; inhibited by NADPH, UDP, UDP-α-D-glucuronate, UDP-L-arabinose, NADH, UDP-N-acetyl-α-D-glucosamine, UDP-α-D-xylose
   enzyme: UDP-galactose 4-epimerase, gene not recorded; cofactors: NAD+; inhibited by NADH (competitive)
   enzyme: UDP-glucose 4-epimerase [Emericella nidulans], encoded by ugeA (C8VAU8); located in cytoplasm
2. UDP-α-D-glucose => H2O + UDP-4-dehydro-6-deoxy-α-D-glucose (EC 4.2.1.76; UDP-GLUCOSE-46-DEHYDRATASE-RXN)
   enzyme: UDP-glucose 4,6-dehydratase [Magnaporthe oryzae], encoded by JF740056 (PoMZ_08460); cofactors: NAD+; inhibited by UDP, UTP, UDP-β-L-rhamnose
   enzyme: UDP-glucose 4,6-dehydratase [Arabidopsis thaliana], encoded by RHM3 (At3g14790), RHM2 (At1g53500)
   enzyme: UDP-glucose 4,6-dehydratase [Arabidopsis thaliana], encoded by RHM1 (At1g78570); inhibited by UDP-α-D-xylose, UDP-β-L-rhamnose
3. UDP-4-dehydro-6-deoxy-α-D-glucose <=> UDP-4-dehydro-β-L-rhamnose (EC 5.1.3.-; RXN-18332)
   enzyme: UDP-4-dehydro-6-deoxy-α-D-glucose 3,5-epimerase [Arabidopsis thaliana], encoded by RHM3 (At3g14790), RHM2 (At1g53500), RHM1 (At1g78570)
4. UDP-4-dehydro-β-L-rhamnose + NADPH + H+ => UDP-β-L-rhamnose + NADP+ (EC 1.1.1.-; RXN-10740)
   enzyme: UDP4-dehydro-β-L-rhamnose 4-reductase [Arabidopsis thaliana], encoded by RHM2 (At1g53500), RHM1 (At1g78570), RHM3 (At3g14790)
5. UDP-α-D-glucose + H2O + 2 NAD+ => UDP-α-D-glucuronate + 2 NADH + 3 H+ (EC 1.1.1.22; UGD-RXN)
   enzyme: UDP-glucose dehydrogenase, gene not recorded
   enzyme: UDP-glucose 6-dehydrogenase [Bacillus subtilis], encoded by tuaD (BSU35580); located in cytosol
   enzyme: UDP-glucose 6-dehydrogenase [Streptococcus pneumoniae], encoded by ugd (Q57346)
   enzyme: UDP-glucose dehydrogenase, gene not recorded; inhibited by UDP-α-D-xylose (competitive), NADH (competitive), p-chloromercuribenzoate, UDP-α-D-glucuronate (competitive)
   enzyme: UDP-glucose 6-dehydrogenase [Haloferax volcanii], encoded by aglM (HVO_1531)
   enzyme: UDP-glucose dehydrogenase [Nicotiana tabacum], encoded by ADH2 (Q6IVK8)
   enzyme: UDP-glucose 6-dehydrogenase [Escherichia coli], encoded by ugd (b2028); activated by NADH; located in cytosol
   enzyme: UDP-glucose dehydrogenase [Mus musculus], encoded by Ugdh (O70475)
   follows step 1
6. UDP-α-D-galacturonate <=> UDP-α-D-glucuronate (EC 5.1.3.6; UDP-GLUCURONATE-4-EPIMERASE-RXN)
   enzyme: UDP-D-glucuronic acid 4-epimerase [Arabidopsis thaliana], encoded by GAE4 (At2g45310); inhibited by potassium chloride, UDP, sodium chloride, UDP-α-D-xylose, UDP-L-arabinose
   enzyme: UDP-glucuronate 4-epimerase [Streptococcus pneumoniae], encoded by gla (P96481); cofactors: NAD+; inhibited by UDP-α-D-xylose, UDP-α-D-galactose, UDP-α-D-glucose, UTP, UDP
7. UDP-α-D-glucuronate + H+ => UDP-α-D-xylose + CO2 (EC 4.1.1.35; UDP-GLUCURONATE-DECARBOXYLASE-RXN)
   enzyme: UDP-glucuronate decarboxylase [Arabidopsis thaliana], encoded by UXS1 (At3g53520); cofactors: NAD+; located in membrane
   enzyme: UDP-glucuronate decarboxylase [Arabidopsis thaliana], encoded by UXS2 (At3g62830); cofactors: NAD+; activated by dTMP; inhibited by dTTP, UTP, UDP, UDP-α-D-xylose
   enzyme: UDP-glucuronate decarboxylase [Nicotiana tabacum], encoded by UDPGlcADCX1 (Q6IVK5)
   enzyme: UDP-xylose synthase [Sinorhizobium meliloti], encoded by uxs1 (Q92WA4); cofactors: NAD+
   enzyme: UDP-glucuronate decarboxylase [Arabidopsis thaliana], encoded by UXS3 (At5g59290); cofactors: NAD+; inhibited by Ca2+, Mn2+, UDP-α-D-xylose, dTDP, dTTP, UTP; located in cytosol
   enzyme: UDP-D-xylose synthase, gene not recorded (protein UDP-D-glucuronate decarboxylase subunit); cofactors: NAD+; inhibited by 2-mercaptoethanol, UDP-α-D-glucose, UTP, UDP-α-D-xylose, UDP, NADH
   enzyme: UDP-D-xylose synthase [Arabidopsis thaliana], encoded by AXS1 (At2g27860); cofactors: NAD+; inhibited by Mg2+, ammonium, K+, NADH (allosteric), UDP, UDP-α-D-xylose, UDP-α-D-galacturonate
   follows step 5
8. UDP-α-D-xylose <=> UDP-β-L-arabinopyranose (EC 5.1.3.5; UDP-ARABINOSE-4-EPIMERASE-RXN)
   enzyme: UDP-xylose 4-epimerase [Sinorhizobium meliloti], encoded by uxe (Q92WA3)
   enzyme: UDP-D-xylose 4-epimerase, gene not recorded; inhibited by p-chloromercuriphenylsulfonate
   enzyme: UDP-D-xylose 4-epimerase [Arabidopsis thaliana], encoded by MUR4 (At1g30620)
   enzyme: UDP-D-xylose 4-epimerase [Arabidopsis thaliana], encoded by MUR4 (At1g30620); located in Golgi cisterna
9. H+ + UDP-α-D-glucuronate => UDP-D-apiose + CO2 (EC 4.1.1.-; RXN-7770)
   enzyme: UDP-D-apiose synthase [Arabidopsis thaliana], encoded by AXS1 (At2g27860); cofactors: NAD+; inhibited by Mg2+, UDP, K+, NADH (allosteric), ammonium, UDP-α-D-xylose, UDP-α-D-galacturonate
   enzyme: UDP-D-apiose synthase, gene not recorded (protein UDP-D-glucuronate decarboxylase subunit); cofactors: NAD+; inhibited by UDP-α-D-xylose, 2-mercaptoethanol, NADH, UDP-α-D-glucose, UTP, UDP
   follows step 5, 6

Genes (25): galE, GALE, uge5, galE1, UGE1, ugeA, JF740056, RHM3, RHM1, RHM2, tuaD, ugd, aglM, ADH2, Ugdh, GAE4, gla, UXS1, UXS2, UDPGlcADCX1, uxs1, UXS3, AXS1, uxe, MUR4
